Pathway: L-threonine degradation via oxydo-reductase pathway
Organism: Xanthomonas euvesicatoria pv. vesicatoria (strain 85-10) (Xanthomonas campestris pv. vesicatoria)

Class: Amino-acid degradation

Sub-pathway: glycine from L-threonine
Step 1 of 2: L-threonine 3-dehydrogenase, gene tdh (XCV1052), UniProt Q3BWT0, EC 1.1.1.103
  L-threonine + NAD(+) = (2S)-2-amino-3-oxobutanoate + NADH + H(+) [RHEA:13161]
  Cofactors: Zn(2+)
  Location: Cytoplasm
  Evidence for the pathway: by sequence model
